Reaction: H2O + N-Acetylmuramate 6-phosphate <-> Phosphate + N-Acetylmuramate (SABIO-RK)

Pseudomonas putida: N-acetyl-D-muramate 6-phosphate phosphatase (EC 3.1.3.105), mupP (Q88M11). Source: The N-Acetylmuramic Acid 6-Phosphate Phosphatase MupP Completes the Pseudomonas Peptidoglycan Recycling Pathway Leading to Intrinsic Fosfomycin Resistance (PMID 28351914).
  - N-Acetylmuramate 6-phosphate + H2O => Phosphate + N-Acetylmuramate; cofactor Mg2+; recombinant; 22 °C; concentration(N-Acetylmuramate 6-phosphate) 6.25e-05 to 0.002 M, kcat 0.88 ± 0.024 s^-1, concentration(unknown compound) 1.931e-08 M, concentration(Mg2+) 0.01 M, kcat/Km(N-Acetylmuramate 6-phosphate) 2840 M^-1 s^-1, Km(N-Acetylmuramate 6-phosphate) 0.00031 ± 2e-05 M, Vmax 3.4e-05 ± 8.333e-07 mol s^-1 g^-1